C1b-C1b:N1b+*-*+O2b:C2b-C2b
KEGG reaction class RC02820 (atom-type changes at the reaction centre, the different atoms and the matched atoms)

## Substrate-product pairs
* Dimethylallyl diphosphate / tRNA containing 6-isopentenyladenosine
* Dimethylallyl diphosphate / Isopentenyladenosine-5'-triphosphate

## Reactions
* Dimethylallyl diphosphate + tRNA adenine <=> Diphosphate + tRNA containing 6-isopentenyladenosine (R01122)
* Dimethylallyl diphosphate + ATP <=> Isopentenyladenosine-5'-triphosphate + Diphosphate (R08051)

## Pathways
* Zeatin biosynthesis (rn00908)
* Metabolic pathways (rn01100)
* Biosynthesis of secondary metabolites (rn01110)

## Orthologs
* tRNA dimethylallyltransferase [EC:2.5.1.75] (K00791)
* adenylate dimethylallyltransferase (cytokinin synthase) [EC:2.5.1.27 2.5.1.112] (K10760)
